Arginine and Ornithine Degradation

Functional roles, each with the reactions it catalyses.

Carbamate kinase (EC 2.7.2.2)
  rxn00114: ADP + 2 H+ + Carbamoylphosphate => ATP + CO2 + NH3
Delta-1-pyrroline-5-carboxylate dehydrogenase (EC 1.5.1.12)
  rxn00183: H2O + NAD + L-Glutamate5-semialdehyde => NADH + L-Glutamate + 2 H+
  rxn00503: 2 H2O + NAD + 1-Pyrroline-5-carboxylate => NADH + L-Glutamate + H+
NADP-specific glutamate dehydrogenase (EC 1.4.1.4)
  rxn00184: H2O + NADP + L-Glutamate <=> NADPH + NH3 + 2-Oxoglutarate + H+
Ornithine aminotransferase (EC 2.6.1.13)
  rxn00467: 2-Oxoglutarate + Ornithine <=> L-Glutamate + L-Glutamate5-semialdehyde
Succinylglutamate desuccinylase (EC 3.5.1.96)
  rxn00291: H2O + N-Succinyl-L-glutamate <=> L-Glutamate + Succinate
Putrescine aminotransferase (EC 2.6.1.82)
  rxn00856: 2-Oxoglutarate + Putrescine <=> L-Glutamate + 4-Aminobutanal
Succinylornithine transaminase (EC 2.6.1.81)
  rxn02944: 2-Oxoglutarate + N2-Succinyl-L-ornithine <=> L-Glutamate + N-Succinyl-L-glutamate 5-semialdehyde
Succinylglutamic semialdehyde dehydrogenase (EC 1.2.1.71)
  rxn03422: H2O + NAD + N-Succinyl-L-glutamate 5-semialdehyde => NADH + 2 H+ + N-Succinyl-L-glutamate
Arginine decarboxylase (EC 4.1.1.19)
  rxn00322: L-Lysine + H+ => CO2 + Cadaverine
  rxn00405: L-Arginine + H+ => CO2 + Agmatine
Arginase (EC 3.5.3.1)
  rxn00394: H2O + L-Arginine => Ornithine + Urea
Ornithine decarboxylase (EC 4.1.1.17)
  rxn00470: Ornithine + H+ => CO2 + Putrescine
Arginine deiminase (EC 3.5.3.6)
  rxn00395: H2O + L-Arginine => NH3 + Citrulline
Ornithine carbamoyltransferase (EC 2.1.3.3)
  rxn01019: Ornithine + Carbamoylphosphate <=> Phosphate + H+ + Citrulline
Arginine decarboxylase, catabolic (EC 4.1.1.19)
  rxn00405: L-Arginine + H+ => CO2 + Agmatine
Biosynthetic arginine decarboxylase (EC 4.1.1.19)
  rxn00405: L-Arginine + H+ => CO2 + Agmatine
Agmatinase (EC 3.5.3.11)
  rxn00858: H2O + Agmatine => Urea + Putrescine
Ornithine cyclodeaminase (EC 4.3.1.12)
  rxn00471: Ornithine => NH3 + L-Proline
Arginine N-succinyltransferase (EC 2.3.1.109)
  rxn00601: L-Arginine + Succinyl-CoA => CoA + H+ + N2-Succinyl-L-arginine
Succinylarginine dihydrolase (EC 3.5.3.23)
  rxn02927: 2 H2O + 2 H+ + N2-Succinyl-L-arginine => CO2 + 2 NH3 + N2-Succinyl-L-ornithine
N-carbamoylputrescine amidase (3.5.1.53)
  rxn00853: H2O + 2 H+ + N-Carbamoylputrescine => CO2 + NH3 + Putrescine
Agmatine deiminase (EC 3.5.3.12)
  rxn01029: H2O + Agmatine => NH3 + N-Carbamoylputrescine
Lysine-arginine-ornithine-binding periplasmic protein precursor (TC 3.A.1.3.1)
  rxn05151: H2O [inside] + ATP [inside] + L-Lysine [outside] => ADP [inside] + Phosphate [inside] + L-Lysine [inside] + H+ [inside]
  rxn05156: H2O [inside] + ATP [inside] + Ornithine [outside] => ADP [inside] + Phosphate [inside] + Ornithine [inside] + H+ [inside]
Arginine ABC transporter, ATP-binding protein ArtP
  rxn05154: H2O [inside] + ATP [inside] + L-Arginine [outside] => ADP [inside] + Phosphate [inside] + L-Arginine [inside] + H+ [inside]
Arginine ABC transporter, periplasmic arginine-binding protein ArtJ
  rxn05154: H2O [inside] + ATP [inside] + L-Arginine [outside] => ADP [inside] + Phosphate [inside] + L-Arginine [inside] + H+ [inside]
Arginine ABC transporter, permease protein ArtM
  rxn05154: H2O [inside] + ATP [inside] + L-Arginine [outside] => ADP [inside] + Phosphate [inside] + L-Arginine [inside] + H+ [inside]
Arginine ABC transporter, permease protein ArtQ
  rxn05154: H2O [inside] + ATP [inside] + L-Arginine [outside] => ADP [inside] + Phosphate [inside] + L-Arginine [inside] + H+ [inside]
Arginine permease RocE
  rxn05303: L-Arginine [outside] + H+ [outside] <=> L-Arginine [inside] + H+ [inside]
Arginine/ornithine antiporter ArcD
  rxn10131: L-Arginine [outside] + Ornithine [inside] <=> L-Arginine [inside] + Ornithine [outside]
Histidine ABC transporter, ATP-binding protein HisP (TC 3.A.1.3.1)
  rxn05164: H2O [inside] + ATP [inside] + L-Histidine [outside] => ADP [inside] + Phosphate [inside] + H+ [inside] + L-Histidine [inside]
Histidine ABC transporter, histidine-binding periplasmic protein precursor HisJ (TC 3.A.1.3.1)
  rxn05164: H2O [inside] + ATP [inside] + L-Histidine [outside] => ADP [inside] + Phosphate [inside] + H+ [inside] + L-Histidine [inside]
Histidine ABC transporter, permease protein HisM (TC 3.A.1.3.1)
  rxn05164: H2O [inside] + ATP [inside] + L-Histidine [outside] => ADP [inside] + Phosphate [inside] + H+ [inside] + L-Histidine [inside]
Histidine ABC transporter, permease protein HisQ (TC 3.A.1.3.1)
  rxn05164: H2O [inside] + ATP [inside] + L-Histidine [outside] => ADP [inside] + Phosphate [inside] + H+ [inside] + L-Histidine [inside]

Class: Amino Acids and Derivatives > Arginine; urea cycle, polyamines